MNXR163536: reaction in the MetaNetX namespace

Reaction: Isonicotinoylradical (MNXM1100922) + NADP(+) (MNXM5) = Isonicotinoyl-NADP adduct (MNXM1370354)
Not balanced or not checked.

The same reaction in each source database:
- KEGG R11909: Isonicotinoyl radical + NADP+ <=> Isonicotinoyl-NADP adduct
